MNXR113072: 7,9,9'-tricis-neurosporene:quinone oxidoreductase

Reaction: 7,7',9,9'-tetra-cis-lycopene + a quinol = 7,9,9'-tri-cis-neurosporene + Quinone
Not balanced or not checked.
Compounds:
- 7,7',9,9'-tetra-cis-lycopene (MNXM1094326; chebi:62466), C40H56, charge 0, SMILES CC(C)=CCC/C(C)=C/C=C\C(C)=C/C=C/C(C)=C/C=C/C=C(C)/C=C/C=C(C)\C=C/C=C(\C)CCC=C(C)C
- a quinol (MNXM4100; metacycM:Reduced-Quinones), C6H2O2*4, charge 0, SMILES [*]C1=C([*])C(O)=C([*])C([*])=C1O
- 7,9,9'-tri-cis-neurosporene (MNXM1370533; chebi:62463), C40H58, charge 0, SMILES CC(C)=CCC/C(C)=C/C=C\C(C)=C/C=C/C(C)=C/C=C/C=C(C)/C=C/C=C(/C)CC/C=C(\C)CCC=C(C)C
- Quinone (MNXM1776; keggC:C15602)
EC numbers: 1.3.5.6 (9,9'-di-cis-zeta-carotene desaturase)

The same reaction in each source database:
- KEGG R09658 (7,9,9'-tricis-neurosporene:quinone oxidoreductase): 7,9,9'-tricis-Neurosporene + Quinone <=> 7,9,7',9'-tetracis-Lycopene + Hydroquinone
